Reaction: diphosphate (MNXM11) + an L-phenylalanyl-[tRNAPhe] (MNXM162944) + AMP (MNXM728294) = ATP (MNXM3) + L-phenylalanine (MNXM741664) + a tRNAPhe (MNXM90753)
Not balanced or not checked.
Compounds:
- diphosphate (MNXM11; chebi:33019), HO7P2, charge -3, SMILES [H]OP(=O)([O-])OP(=O)([O-])[O-]
- an L-phenylalanyl-[tRNAPhe] (MNXM162944; metacycM:Charged-PHE-tRNAs), C37H44N12O22P3*, charge -2, SMILES [*]OP(=O)([O-])OC[C@H]1O[C@@H](N2C=CC(N)=NC2=O)[C@H](O)[C@@H]1OP(=O)([O-])OC[C@H]1O[C@@H](N2C=CC(N)=NC2=O)[C@H](O)[C@@H]1OP(=O)([O-])OC[C@H]1O[C@@H](N2C=NC3=C(N)N=CN=C32)[C@H](OC(=O)[C@@H]([NH3+])CC2=CC=CC=C2)[C@@H]1O
- AMP (MNXM728294; chebi:456215), C10H12N5O7P, charge -2, SMILES NC1=NC=NC2=C1N=CN2[C@@H]1O[C@H](COP(=O)([O-])[O-])[C@@H](O)[C@H]1O
- ATP (MNXM3; chebi:30616), C10H12N5O13P3, charge -4, SMILES NC1=NC=NC2=C1N=CN2[C@@H]1O[C@H](COP(=O)([O-])OP(=O)([O-])OP(=O)([O-])[O-])[C@@H](O)[C@H]1O
- L-phenylalanine (MNXM741664; chebi:58095), C9H11NO2, charge 0, SMILES [NH3+][C@@H](CC1=CC=CC=C1)C(=O)[O-]
- a tRNAPhe (MNXM90753; metacycM:PHE-tRNAs), C28H34N11O21P3*, charge -3, SMILES [*]OP(=O)([O-])OC[C@H]1O[C@@H](N2C=CC(N)=NC2=O)[C@H](O)[C@@H]1OP(=O)([O-])OC[C@H]1O[C@@H](N2C=CC(N)=NC2=O)[C@H](O)[C@@H]1OP(=O)([O-])OC[C@H]1O[C@@H](N2C=NC3=C(N)N=CN=C32)[C@H](O)[C@@H]1O

The same reaction in each source database:
- MetaCyc: a tRNAPhe + L-phenylalanine + ATP => an L-phenylalanyl-[tRNAPhe] + diphosphate + AMP
- ModelSEED: ATP + L-Phenylalanine + PHE-tRNAs = PPi + AMP + H+ + Charged-PHE-tRNAs

Names: phenylalanyl-tRNA ligase; L-phenylalanine:tRNAPhe ligase (AMP-forming); L-phenylalanyl-tRNA synthetase; PHENYLALANINE--TRNA-LIGASE-RXN.c; Phenylalanine translase; Phenylalanine--tRNA ligase; Phenylalanyl-tRNA synthetase; phenylalanine translase; phenylalanine-tRNA ligase; phenylalanine-tRNA synthetase; phenylalanyl-tRNA synthetase; phenylalanyl-transfer RNA ligase; phenylalanyl-transfer RNA synthetase; phenylalanyl-transfer ribonucleate synthetase; PHENYLALANINE--TRNA-LIGASE-RXN.m; PHENYLALANINE--TRNA-LIGASE-RXN.d; phenylalanine--tRNA ligase
EC numbers: 6.1.1.20 (phenylalanine--tRNA ligase)
Source identifiers: MetaCyc PHENYLALANINE--TRNA-LIGASE-RXN, ModelSEED rxn20537, ModelSEED rxn28061, ModelSEED rxn38255
MetaNetX MNXR116123
